Lysine
Rattus norvegicus, Comparative Toxicogenomics Database, MeSH D008239

Interactions in context:
- [bafilomycin A1 co-treated with EGF protein] results in decreased abundance of Lysine (PMID 22689575)
- Cycloheximide inhibits the reaction [[bafilomycin A1 co-treated with EGF protein] results in decreased abundance of Lysine] (PMID 22689575)

Effects on cell and tissue processes:
- [colistinmethanesulfonic acid affects amino acid biosynthetic process] which results in decreased abundance of Lysine, in Kidney (PMID 35189178)
- [colistinmethanesulfonic acid affects amino acid biosynthetic process] which results in decreased abundance of Lysine, in Liver (PMID 35189178)
- [acetosulfame affects amino acid metabolic process] which results in decreased abundance of Lysine, in Plasma (PMID 35588986)
- [Amiodarone affects amino acid metabolic process] which results in decreased abundance of Lysine, in Liver (PMID 32084307)
- [Amiodarone affects amino acid metabolic process] which results in decreased abundance of Lysine, in Serum (PMID 32084307)
- [triptolide affects amino acid metabolic process] which results in increased abundance of Lysine, in Serum (PMID 33832337)
- [Cisplatin affects regulation of metabolic process] which results in increased abundance of Lysine, in Urine (PMID 31926187)
